Organism: Roseobacter denitrificans (strain ATCC 33942 / OCh 114) (Erythrobacter sp. (strain OCh 114)) (Roseobacter denitrificans)

Member: Thiazole synthase, gene thiG (RD1_0749), UniProt Q16C60, EC 2.8.1.10
  [ThiS sulfur-carrier protein]-C-terminal-Gly-aminoethanethioate + 2-iminoacetate + 1-deoxy-D-xylulose 5-phosphate = [ThiS sulfur-carrier protein]-C-terminal Gly-Gly + 2-[(2R,5Z)-2-carboxy-4-methylthiazol-5(2H)-ylidene]ethyl phosphate + 2 H2O + H(+) [RHEA:26297]
  Location: Cytoplasm
  Evidence for the pathway: by sequence model

Sub-pathway: 4-methyl-5-(2-phosphoethyl)-thiazole from 5-(2-hydroxyethyl)-4-methylthiazole
Step 1 of 1: Hydroxyethylthiazole kinase, gene thiM (RD1_3610), UniProt Q162K5, EC 2.7.1.50
  5-(2-hydroxyethyl)-4-methylthiazole + ATP = 4-methyl-5-(2-phosphooxyethyl)-thiazole + ADP + H(+) [RHEA:24212]
  Cofactors: Mg(2+)
  Evidence for the pathway: by sequence model

Pathway: thiamine diphosphate biosynthesis (cofactor biosynthesis) in Roseobacter denitrificans (strain ATCC 33942 / OCh 114) (Erythrobacter sp. (strain OCh 114)) (Roseobacter denitrificans).
